Curated chemical-gene interactions, Comparative Toxicogenomics Database
Organism: organism not stated

The compound results in decreased activity of protein:
- ABCB1 (PMID 15744065)
- ABCC2 (PMID 16356829)
- CYP2C8 (PMID 18769365)
- HIF1A (PMID 17190738)
- LDLR (PMID 9703316)
- PPIF (PMID 16331251)
- PPP3CB (PMID 30335591)
- SLCO1B3 (PMID 35671903)

The compound affects the localization of protein mutant form:
- ABCB1, ABCB4 (PMID 22184139)

The compound results in decreased expression of:
- HIF1A (PMID 17190738)
- IL2 (PMID 10878284)

The compound binds to protein:
- ABCB1 (PMID 7808368)

The compound results in increased activity of protein mutant form:
- ABCB1 (PMID 22184139)

The compound results in increased expression of:
- EDN1 (PMID 7967349)

The compound results in increased secretion of protein:
- PPIB (PMID 24907557)

Interactions in context:
- the compound affects the folding of and affects the localization of ABCB1 protein mutant form (PMID 15530432)
- the compound affects the metabolism of and affects the folding of ABCB1 protein mutant form (PMID 22184139)
- the compound inhibits the reaction [ABCB1 protein results in increased export of retrorsine] (PMID 24799337)
- the compound affects the metabolism of and affects the folding of ABCB4 protein mutant form (PMID 22184139)
- the compound inhibits the reaction [AGT protein results in decreased chemical synthesis of TGFB1 protein] (PMID 12499886)
- the compound results in decreased activity of [PPP3CA protein binds to PPP3R1 protein] (PMID 19880376)

Effects on cell and tissue processes:
- the compound inhibits the reaction [Capsaicin results in increased apoptotic process], in Sensory Receptor Cells (PMID 14550768)
- the compound results in decreased apoptotic process, in T-Lymphocytes, Cell Line, Tumor (PMID 11377554)
- the compound inhibits the reaction [[IL2 protein co-treated with IL15 protein] results in increased cell population proliferation], in Killer Cells, Natural, Cells, Cultured (PMID 20736080)
- the compound results in decreased glomerular filtration, in Kidney Glomerulus (PMID 8348391)
- the compound results in decreased MAPK cascade, in T-Lymphocytes (PMID 10878284)

Compound: Cyclosporine (MeSH D016572)
